Sult3a1 (MGI:MGI:1931469)
Organism: Mus musculus
Type: Gene Ontology causal activity model

Annotated activities:
- Sult3a1 acts causally upstream of or within sulfation [direct assay: PMID 19548878]
- Sult3a1 has sulfotransferase activity [direct assay: PMID 19548878]